A compound

Properties
Formula: C12H24N2O8
Exact mass: 324.1533
Mol weight: 324.33

Reactions
UDP-glucose + 2-Deoxystreptamine <=> UDP + this compound (R10096, EC 2.4.1.284)
this compound + Oxygen <=> 2'-Deamino-2'-hydroxy-6'-dehydroparomamine + Hydrogen peroxide (R10207, EC 1.1.3.-)
UDP-kanosamine + this compound <=> UDP + Kanamycin X (R10427, EC 2.4.1.301)

Pathways
Neomycin, kanamycin and gentamicin biosynthesis (map00524)
Biosynthesis of secondary metabolites (map01110)

This compound is 2'-Deamino-2'-hydroxyparomamine.
KEGG compound C20353

Cross-references
PubChem: 163312091
